Organism: Paraburkholderia phymatum (strain DSM 17167 / CIP 108236 / LMG 21445 / STM815) (Burkholderia phymatum)

Sub-pathway: 3-deoxy-D-manno-octulosonate from D-ribulose 5-phosphate
Step 2 of 3: 2-dehydro-3-deoxyphosphooctonate aldolase, gene kdsA (Bphy_1440), UniProt B2JIX1, EC 2.5.1.55
  D-arabinose 5-phosphate + phosphoenolpyruvate + H2O = 3-deoxy-alpha-D-manno-2-octulosonate-8-phosphate + phosphate [RHEA:14053]
  Location: Cytoplasm
  Evidence for the pathway: by sequence model

Pathway: 3-deoxy-D-manno-octulosonate biosynthesis (carbohydrate biosynthesis) in Paraburkholderia phymatum (strain DSM 17167 / CIP 108236 / LMG 21445 / STM815) (Burkholderia phymatum).
